NuA4 (NuA4/Tip60 HAT complex)
Signalling relations curated in SPIKE. Organism: Homo sapiens.
Involved in acetylation of taget proteins during DNA damage response

Mol Cell. 2006 21:51-64
also in; Current Opinion in Genetics and Development Volume 14, Issue 2, April 2004, Pages 147-154

The NuA4 histone acetyltransferase (HAT) multisubunit complex is responsible for acetylation of histone H4 and H2A N-terminal tails in yeast. The NuA4/Tip60 HAT complex is highly conserved in eukaryotes playing primary roles in transcription, cellular response to DNA damage, and cell cycle control. ING subunits are probably crucial for acetylation of chromatin substrates.

- Complex with members: KAT5, ACTL6A, BRD8, DMAP1, EP400, ALKBH3, BRD2, MORF4L1, RUVBL1, TRRAP, EPC1, ING3, VPS72, RUVBL2, ACTA1, YEATS4, MRGBP
- Upstream: Gamma H2AX - MDC1 activates (+) NuA4 by physical interaction, acting on ACTL6A [Squatrito 2006, PMID 16904321]
- Downstream: NuA4 activates (+) H2A by acetylation, acting on H2AZ1 [Squatrito 2006, PMID 16904321]
- Downstream: NuA4 activates (+) H2AX by acetylation [Squatrito 2006, PMID 16904321]
- Downstream: NuA4 activates (+) H2AZ1 by acetylation [Squatrito 2006, PMID 16904321]
- Downstream: NuA4 activates (+) ATM by acetylation [Sun 2007, PMID 17923702]
- Downstream: NuA4 activates (+) H4 by acetylation, acting on H4C15 [Squatrito 2006, PMID 16904321] [Doyon 2004, PMID 14966270]
- Downstream: NuA4 activates (+) UBTF by acetylation [Halkidou 2004, PMID 15016909]
- Downstream: NuA4 activates (+) TP53 [Sims 2008, PMID 18784729]
- Downstream: NuA4 activates (+) H4C16 by acetylation [Doyon 2004, PMID 14966270] [Squatrito 2006, PMID 16904321]